Regulated entity: MTTP
Type: protein
Organism: Homo sapiens
Identifier: P55157
Protein name: Microsomal triglyceride transfer protein large subunit

Curated causal relations that act on it:
- SREBF1 (Sterol regulatory element-binding protein 1) increases the expression of MTTP by transcriptional regulation (indirect).
  Evidence (PMID 11111091; Homo sapiens): SREBP1 increased the expression of MTP and increased the assembly and secretion of VLDL containing apo B100.